iJN678: Glycolysis/Gluconeogenesis
Organism: Synechocystis sp. PCC 6803
28 reactions and 23 genes.

- Ethanol + Nicotinamide adenine dinucleotide phosphate <-> Acetaldehyde + H+ + Nicotinamide adenine dinucleotide phosphate - reduced in the cytosol. Alcohol dehydrogenase (ethanol, NADP) (EC 1.1.1.71, 1.1.1.21, 1.1.1.2, 1.1.1.1, 1.1.1.184), encoded by slr0942.
- Acetaldehyde + H2O + Nicotinamide adenine dinucleotide <-> Acetate + 2 H+ + Nicotinamide adenine dinucleotide - reduced in the cytosol. Aldehyde dehydrogenase (acetaldehyde, NAD) (EC 1.2.1.3, 1.2.1.5), encoded by slr0091.
- Acetate + ATP + Coenzyme A -> Acetyl-CoA + AMP + Diphosphate in the cytosol. Acetyl-CoA synthetase (EC 6.2.1.1), encoded by acs.
- S-Acetyldihydrolipoamide + Coenzyme A <-> Acetyl-CoA + Dihydrolipoamide in the cytosol. Pyruvate dehydrogenase (dihydrolipoamide) reversible (EC 2.3.1.168, 2.3.1.12), encoded by odhB.
- Dihydrolipoamide + Nicotinamide adenine dinucleotide <-> H+ + Lipoamide + Nicotinamide adenine dinucleotide - reduced in the cytosol. Pyruvate dehydrogenase (dihydrolipoamide dehydrogenase) reversible (EC 1.8.1.4), encoded by phdD.
- H+ + Lipoamide + Pyruvate -> S-Acetyldihydrolipoamide + CO2 in the cytosol. Pyruvate dehydrogenase (lipoamide) (EC 1.2.4.1), encoded by pdhB.
- D-Glycerate 2-phosphate <-> H2O + Phosphoenolpyruvate in the cytosol. Enolase (EC 4.2.1.11), encoded by eno.
- ADP + H+ + Phosphoenolpyruvate -> ATP + Pyruvate in the cytosol. Pyruvate kinase (EC 2.7.1.40), encoded by pykF or pykF.
- H+ + Phosphoenolpyruvate + UDP -> Pyruvate + UTP in the cytosol. Pyruvate kinase(2) (EC 2.7.1.40), encoded by pykF or pykF.
- GDP + H+ + Phosphoenolpyruvate -> GTP + Pyruvate in the cytosol. Pyruvate kinase(3) (EC 2.7.1.40), encoded by pykF or pykF.
- CDP + H+ + Phosphoenolpyruvate -> CTP + Pyruvate in the cytosol. Pyruvate kinase(4) (EC 2.7.1.40), encoded by pykF or pykF.
- H+ + IDP + Phosphoenolpyruvate -> ITP + Pyruvate in the cytosol. Pyruvate kinase(5) (EC 2.7.1.40), encoded by pykF or pykF.
- ATP + D-Tagatose 6-phosphate -> ADP + H+ + D-Tagatose 1,6-biphosphate in the cytosol. Phosphofructokinase (EC 2.7.1.11, 2.7.1.144, 2.7.1.56), encoded by pfkA.
- D-Glycerate 2-phosphate <-> 3-Phospho-D-glycerate in the cytosol. Phosphoglycerate mutase (EC 5.4.2.1, 5.4.2.11, 5.4.2.12), encoded by gpmB or yibO or ntcB.
- 3-Phospho-D-glycerate + ATP <-> 3-Phospho-D-glyceroyl phosphate + ADP in the cytosol. Phosphoglycerate kinase (EC 2.7.2.3), encoded by pgk.
- 3-Phospho-D-glyceroyl phosphate <-> 2 3 Disphospho D glycerate + H+ in the cytosol. Diphosphoglyceromutase (EC 5.4.2.4), encoded by yibO.
- D-Glucose 1-phosphate <-> D-Glucose 6-phosphate in the cytosol. Phosphoglucomutase (EC 5.4.2.2, 5.4.2.8, 5.4.2.5), encoded by pgm or sll1758.
- D-Glucose 6-phosphate <-> D-Fructose 6-phosphate in the cytosol. Glucose-6-phosphate isomerase (EC 5.3.1.9), encoded by pgi.
- ATP + D-Fructose 6-phosphate -> ADP + D-Fructose 1,6-bisphosphate + H+ in the cytosol. Phosphofructokinase (EC 2.7.1.11), encoded by pfkA or pfkA.
- D-Fructose 1,6-bisphosphate <-> Dihydroxyacetone phosphate + Glyceraldehyde 3-phosphate in the cytosol. Fructose-bisphosphate aldolase (EC 4.1.2.13), encoded by fda or cbbA.
- Sedoheptulose 1,7-bisphosphate <-> Dihydroxyacetone phosphate + D-Erythrose 4-phosphate in the cytosol. Sedoheptulose 1,7-bisphosphate D-glyceraldehyde-3-phosphate-lyase (EC 4.1.2.13), encoded by fda or cbbA.
- Dihydroxyacetone phosphate <-> Glyceraldehyde 3-phosphate in the cytosol. Triose-phosphate isomerase (EC 5.3.1.1), encoded by tpi.
- Glyceraldehyde 3-phosphate + Nicotinamide adenine dinucleotide + Phosphate -> 3-Phospho-D-glyceroyl phosphate + H+ + Nicotinamide adenine dinucleotide - reduced in the cytosol. Glyceraldehyde-3-phosphate dehydrogenase (EC 1.2.1.12, 1.2.1.59), encoded by gap1.
- D-Fructose 1,6-bisphosphate + H2O -> D-Fructose 6-phosphate + Phosphate in the cytosol. Fructose-bisphosphatase (EC 3.1.3.11), encoded by fbp or glpX.
- Beta D glucose 6 phosphate <-> D-Fructose 6-phosphate in the cytosol. Glucose 6 phosphate isomerase (EC 5.3.1.9), encoded by pgi.
- ATP + D-Glucose -> ADP + D-Glucose 6-phosphate + H+ in the cytosol. Hexokinase (D-glucose:ATP) (EC 2.7.1.1, 2.7.1.2), encoded by glk.
- ATP + D-Glucose -> ADP + Beta D glucose 6 phosphate + H+ in the cytosol. Glucokinase, encoded by glk.
- ATP + Sedoheptulose 7-phosphate -> ADP + H+ + Sedoheptulose 1,7-bisphosphate in the cytosol. Phosphofructokinase (s7p) (EC 2.7.1.11), encoded by pfkA.